MGAT1: pathway-derived functional interactions
Reactome functional interaction network. Organism: Homo sapiens.

- MGAT1 is functionally linked, without direction, to [same reaction] MAN2A1, MGAT2.